Intervention of natural products from traditional Chinese medicine on the TME
Underlying mechanisms and drug intervention strategies for the tumour microenvironment. Haoze Li, et al. J Exp Clin Cancer Res. 2021;40:97. PMC7962349, F6

Intervention of natural products from traditional Chinese medicine on the TME. Curcumin inhibits VEGF, IL-6 and cancer stem cells in vivo and in vitro. Ginsenoside Rh2 (G-Rh2) can regulate the phenotype of TAMs to improve the TME. Dihydrodiosgenin (DYDIO) can inhibit platelet activation and reduce endothelial cell-derived factor VIII (FVIII). Cordycepin can target CSCs and upregulate the apoptosis of cancer cells. Shikonin reduces cancer-derived exosomes to inhibit the spread of breast cancer cell lines. Wogonin inhibits the transformation of EMT into the epithelial stroma by interfering with the IL-6/STAT3 signalling pathway. Sophoridine can inhibit macrophage-mediated immunosuppression through the TLR4/IRF3 pathway and then upregulate the killing effect of CD8+ T cells on gastric cancer. Salvianolic acid A can block the secretion of glucose-regulated protein 78 (GRP78) and inhibit angiogenesis. Triptolide (TP) inhibits the proliferation of cancer cells. Berberine can mediate the transforming growth factor-β signalling pathway, thus inhibiting EMT and promoting apoptosis

Possible Homo sapiens genes, matched automatically to the figure's text: TLR4, IRF3, STAT3
